Pathways of activation of naïve CD4+CD25+ T regulatory cell (Treg) (tTreg)
Changes in Reactivity In Vitro of CD4+CD25+ and CD4+CD25− T Cell Subsets in Transplant Tolerance. Bruce M. Hall, et al. Front Immunol. 2017;8:994. PMC5572370, Figure 7

Pathways of activation of naïve CD4+CD25+ T regulatory cell (Treg) (tTreg). (A) Polyclonal expansion of tTreg. The most common expansion pathway of tTreg by IL-2 with non-antigen-specific stimulation leads to polyclonal expansion of tTreg, which do not express receptors for interferon (IFN)-γ, IL-5, or IL-12 and have no increased capacity to suppress. To suppress normal immune responses, tTreg are required at ratios of ≥1:1 (, ). (B) Antigen-specific expansion of tTreg. tTreg that have TCR for specific-alloantigen can be activated by antigen and either IL-2 or IL-4. tTreg with TCR for specific-alloantigen are activated by antigen and IL-2 to Ts1 cells, which have increased potency to suppress responses to specific-alloantigen (). These cells are induced to express IFNGR and IL-12Rβ2 and can be further activated by either IFN-γ or IL-12 (), in the presence of specific-alloantigen. This further activation is blocked if IL-2 is present (). They are induced to express T-bet and IFN-γ, and are Th1-like Treg (). These Th1-activated tTreg depend on IFN-γ or IL-12p70 as well as stimulation with specific-alloantigen for their survival and function. In the Th2 activation pathway, IL-4 and alloantigen induce Ts2 cells that express the specific receptor for IL-5Rα (). IL-5 promotes Ts2 cells to become Th2-like Treg. IL-4 also, in the absence of antigen, induces polyclonal expansion of tTreg. These separate pathways of activation of tTreg by Th1 and Th2 cytokines explain the in vitro findings with CD4+CD25+ T cells from tolerant rats described here. The requirement of either IFN-γ or IL-5, and possibly other cytokine, for antigen-specific CD4+CD25+ Treg to survive, explains the findings that CD4+CD25+ T cells from tolerant hosts die in vitro and do not suppress unless key cytokines are present.

Automatic matches of the figure's words to Homo sapiens gene names (unchecked): IL5RA, FOXP3, APC, CD4
